Ortholog: tRNA 2-(methylsulfanyl)-N6-isopentenyladenosine37 hydroxylase
KEGG ortholog K06169
Symbol: miaE
EC: 1.14.99.69

[Functional classification]
KEGG Orthology (KO) > Brite Hierarchies > Protein families: genetic information processing > Transfer RNA biogenesis
Enzymes > 1. Oxidoreductases > 1.14  Acting on paired donors, with incorporation or reduction of molecular oxygen > 1.14.99  Miscellaneous > 1.14.99.69  tRNA 2-(methylsulfanyl)-N6-isopentenyladenosine37 hydroxylase
Transfer RNA biogenesis > Prokaryotic type > tRNA modification factors > Other tRNA modification factors

[Genes in model organisms]
Pseudomonas aeruginosa PAO1: PA1790

[Cross-references]
COG: COG4445

[References]
Persson BC and Bjork GR. Isolation of the gene (miaE) encoding the hydroxylase involved in the synthesis of 2-methylthio-cis-ribozeatin in tRNA of Salmonella typhimurium and characterization of mutants. J Bacteriol 175:7776-85 (1993) PMID:8253666
